Compound: 16beta-Chloro-17beta-hydroxyandrost-4-en-3-one
KEGG compound C15004
Also called: 16beta-Chlorotestosterone

Properties:
  Formula: C19H27ClO2
  Exact mass: 322.1700
  Mol weight: 322.87

Cross-references:
  PubChem: 17396001
  ChEBI: 79527
  NIKKAJI: J2.791.523J
